NorC (NucleOlar Remodeling Complex)
Signalling relations curated in SPIKE. Organism: Homo sapiens.

- Complex with members: SMARCA5, BAZ2A
- Downstream: NorC inhibits (-) rDNA by transcription regulation [Mayer 2006, PMID 16678107]
- Downstream: NorC activates (+) SIN3A complex by physical interaction, acting on HDAC1 [Mayer 2006, PMID 16678107] [McStay 2008, PMID 18616426]